Relations of Homo sapiens CTDSP1 in HumanCyc, through Pathway Commons
These relations were computed from reaction records, so a cited paper may support only one of the underlying steps.

CTDSP1 catalyses a step that precedes the step catalysed by GALNT1 [PMID 7592619, 8690719]; GALNT10; GALNT11; GALNT12; GALNT13; GALNT14; GALNT15; GALNT16; GALNT17; GALNT18; GALNT2; GALNT3; GALNT4; GALNT5; GALNT6; GALNT7; GALNT8; GALNT9; GALNTL6; OGT [PMID 2137449]; SELENOO [PMID 30270044].